Reaction: L-alanine (MNXM1105732) + ATP (MNXM3) + L-phenylalanine (MNXM741664) = ADP (MNXM40333) + Ala-Phe (MNXM729881) + phosphate (MNXM9)
Not balanced or not checked.
Compounds:
- L-alanine (MNXM1105732; chebi:57972), C3H7NO2, charge 0, SMILES C[C@H]([NH3+])C(=O)[O-]
- ATP (MNXM3; chebi:30616), C10H12N5O13P3, charge -4, SMILES NC1=NC=NC2=C1N=CN2[C@@H]1O[C@H](COP(=O)([O-])OP(=O)([O-])OP(=O)([O-])[O-])[C@@H](O)[C@H]1O
- L-phenylalanine (MNXM741664; chebi:58095), C9H11NO2, charge 0, SMILES [NH3+][C@@H](CC1=CC=CC=C1)C(=O)[O-]
- ADP (MNXM40333; chebi:456216), C10H12N5O10P2, charge -3, SMILES NC1=NC=NC2=C1N=CN2[C@@H]1O[C@H](COP(=O)([O-])OP(=O)([O-])[O-])[C@@H](O)[C@H]1O
- Ala-Phe (MNXM729881; seedM:cpd15590)
- phosphate (MNXM9; chebi:43474), HO4P, charge -2, SMILES [H]OP(=O)([O-])[O-]

The same reaction in each source database:
- ModelSEED: ATP + L-Alanine + L-Phenylalanine = ADP + Phosphate + H+ + Ala-Phe

Names: L-amino acid ligase (Ala-phe); LAAL25

Source identifiers: ModelSEED rxn09914
MetaNetX MNXR145366
